Subunit: TNFRSF6B
Organism: Homo sapiens

Complexes listed under this subunit:
- TNFRSF6B, FASLG [PDB; PDB:4msv, PDB:5l36]
- TNFSF15, TNFRSF6B [PDB; PDB:3mi8, PDB:3k51]
- TNFSF14-TNFRSF6B receptor-ligand complex: TNFSF14 x3, TNFRSF6B x3 [ComplexPortal, PDB; PMID 18613837, 20592286, 14755292, 35604387, 25087510; PDB:4J6G, PDB:4kgg, PDB:4EN0, PDB:4j6g, PDB:4kgq]